2-O,3-dimethylflaviolin (cpd32017) in ModelSEED biochemistry

formula C12H10O5, charge 0, mass 234.208; SMILES COC1=C(C)C(=O)c2c(O)cc(O)cc2C1=O; InChIKey MMVQTVRCJUHCSV-UHFFFAOYSA-N

Synonyms: 2-O-methyl-3-methylflaviolin; 2-methoxy-3-methylflaviolin-7-olate; 4-hydroxy-7-methoxy-6-methyl-5,8-dioxo-5,8-dihydronaphthalen-2-olate; 5,7-dihydroxy-2-methoxy-3-methylnaphthalene-1,4-dione

MetaCyc CPD-16658; ChEBI 78589

Consumed in:
- Geranyldiphosphate + 2-O,3-dimethylflaviolin => PPi + 7-O-geranyl-2-O,3-dimethylflaviolin (rxn45410, EC 2.5.1.125)
- Geranyldiphosphate + 2-O,3-dimethylflaviolin => PPi + 6-(3,7-dimethylocta-1,6-dien-3-yl)-5,7-dihydroxy-2-methoxy-3-methylnaphthalene-1,4-dione (rxn46369, EC 2.5.1.124)